Transport systems of one family in the Transporter Classification Database (Putative transport proteins).

Bacteriocin-41 Immunity Protein, BacI (180aas, 4TMSs)FirmicutesBacI of Enterococcus faecalis (B1B1Y5)
Protein: B1B1Y5 - Bac1 - Enterococcus faecalis (Streptococcus faecalis) - 4 TMS - Cell membrane / Multi-pass membrane protein
PMIDs: 18203826

This is The Bacteriocin 41 Immunity Protein (Bac41IP) Family (TC 9.B.91).